Organism: Pseudomonas syringae pv. tomato (strain ATCC BAA-871 / DC3000)

Sub-pathway: L-seryl-tRNA(Sec) from L-serine and tRNA(Sec)
Step 1 of 1: Serine--tRNA ligase, gene serS (PSPTO_3345), UniProt Q87ZS9, EC 6.1.1.11
  tRNA(Ser) + L-serine + ATP = L-seryl-tRNA(Ser) + AMP + diphosphate + H(+) [RHEA:12292]
  tRNA(Sec) + L-serine + ATP = L-seryl-tRNA(Sec) + AMP + diphosphate + H(+) [RHEA:42580]
  Location: Cytoplasm
  Function: Catalyzes the attachment of serine to tRNA(Ser). Is also able to aminoacylate tRNA(Sec) with serine, to form the misacylated tRNA L-seryl-tRNA(Sec), which will be further converted into selenocysteinyl-tRNA(Sec).
  Evidence for the pathway: by sequence model

Pathway: selenocysteinyl-tRNA(Sec) biosynthesis (aminoacyl-trna biosynthesis) in Pseudomonas syringae pv. tomato (strain ATCC BAA-871 / DC3000).
